MNXR162582: R Hydroxyacyl CoANADP oxidoreductase

Reaction: 3 Oxo 6 acetylthiohexanoyl CoA + NADPH = 3 Hydroxy 6 acetylthiohexanoyl CoA + NADP(+)
Not balanced or not checked.
Compounds:
- 3 Oxo 6 acetylthiohexanoyl CoA (MNXM1091860; biggM:3o6athcoa)
- NADPH (MNXM738702; chebi:57783), C21H26N7O17P3, charge -4, SMILES NC(=O)C1=CN([C@@H]2O[C@H](COP(=O)([O-])OP(=O)([O-])OC[C@H]3O[C@@H](N4C=NC5=C4N=CN=C5N)[C@H](OP(=O)([O-])[O-])[C@@H]3O)[C@@H](O)[C@H]2O)C=CC1
- 3 Hydroxy 6 acetylthiohexanoyl CoA (MNXM1092436; biggM:R_3h6athcoa)
- NADP(+) (MNXM5; chebi:58349), C21H25N7O17P3, charge -3, SMILES NC(=O)C1=CC=C[N+]([C@@H]2O[C@H](COP(=O)([O-])OP(=O)([O-])OC[C@H]3O[C@@H](N4C=NC5=C4N=CN=C5N)[C@H](OP(=O)([O-])[O-])[C@@H]3O)[C@@H](O)[C@H]2O)=C1

The same reaction in each source database:
- BiGG RHACOART60 (R Hydroxyacyl CoANADP oxidoreductase): Nicotinamide adenine dinucleotide phosphate + 3 Hydroxy 6 acetylthiohexanoyl CoA = H+ + Nicotinamide adenine dinucleotide phosphate - reduced + 3 Oxo 6 acetylthiohexanoyl CoA
